Pathway figure: The regulatory mechanism of microRNA‐101 (miR‐101) in cardiac remodeling following myocardial infarction (MI)
Paper: MicroRNA‐101 Protects Against Cardiac Remodeling Following Myocardial Infarction via Downregulation of Runt‐Related Transcription Factor 1. Xidong Li, et al. J Am Heart Assoc. 2019 Dec 3;8(23):e013112. PMC6912979, Figure 9
Possible Homo sapiens genes, matched automatically to the figure's text: RUNX1, TGFB1, SMAD2

Caption: The regulatory mechanism of microRNA‐101 (miR‐101) in cardiac remodeling following myocardial infarction (MI). miR‐101 downregulated the expression of runt‐related transcription factor 1 (RUNX1) to inactivate the transforming growth factor β1 (TGF‐β1)/Smad family member 2 (Smad2) signaling pathway, thus inhibiting cardiomyocyte apoptosis, preventing cardiac dysfunction, and eventually alleviating cardiac remodeling following MI.
